L-methionine biosynthesis via de novo pathway in Thiobacillus denitrificans (strain ATCC 25259 / T1)

Class: Amino-acid biosynthesis

Sub-pathway: L-methionine from L-homocysteine (MetE route)
Step 1 of 1: 5-methyltetrahydropteroyltriglutamate--homocysteine methyltransferase, gene metE (Tbd_2286), UniProt Q3SGL1, EC 2.1.1.14
  5-methyltetrahydropteroyltri-L-glutamate + L-homocysteine = tetrahydropteroyltri-L-glutamate + L-methionine [RHEA:21196]
  Cofactors: Zn(2+)
  Evidence for the pathway: by sequence model

Sub-pathway: O-succinyl-L-homoserine from L-homoserine
Step 1 of 1: Homoserine O-succinyltransferase, gene metAS (Tbd_0246), UniProt Q3SM51, EC 2.3.1.46
  L-homoserine + succinyl-CoA = O-succinyl-L-homoserine + CoA [RHEA:22008] PMID:28581482
  Location: Cytoplasm
  Function: Transfers a succinyl group from succinyl-CoA to L-homoserine, forming succinyl-L-homoserine. In vitro, can also use glutaryl-CoA as acyl donor.
  Evidence for the pathway: by sequence model
